Traumatic brain injury induces long-lasting changes in immune and regenerative signaling
Traumatic brain injury induces long-lasting changes in immune and regenerative signaling. Deborah R. Boone, et al. PLoS One. 2019;14(4):e0214741. PMC6447179, F9

Example of integrated results from Upstream regulator and Downstream effects analyses in IPA indicating potential phenotypes or biological impact of TBI-dysregulated genes at 24 hr after TBI in hippocampus. Upstream genes are key hub genes and transcriptional regulators in essential cell signaling networks.

Possible Homo sapiens genes, matched automatically to the figure's text: ANGPT2, SREBF1, JUNB, LGALS3, CXCL12, CXCL2, MGP, SIGIRR, ATF3, FOS, EGR1, CCL3, PLAU, FN1, HMOX1, FABP5
